# Transaldolase B (talB, UniProt P0A870)

Organism: Escherichia coli K-12
EC: 2.2.1.2
Copies in the complex: 2

## Reactions catalysed
D-Sedoheptulose 7-phosphate + D-Glyceraldehyde 3-phosphate <=> β-D-Fructose 6-phosphate + D-Erythrose 4-phosphate

## Function
Involved in catalytic activity. Transaldolase is important for the balance of metabolites in the pentose-phosphate pathway.